MNXR165245: reaction in the MetaNetX namespace

Reaction: glyoxal (MNXM11726) + CO2 (MNXM13) + succinate (MNXM25) + an adenine in DNA (MNXM726874) = 2-oxoglutarate (MNXM1368744) + O2 (MNXM735438) + 1,N6-ethenoadenine in DNA (MNXM743734) + H2O (WATER)
Mass and charge balanced.
Compounds:
- glyoxal (MNXM11726; chebi:34779), C2H2O2, charge 0, SMILES O=CC=O
- CO2 (MNXM13; chebi:16526), CO2, charge 0, SMILES O=C=O
- succinate (MNXM25; chebi:30031), C4H4O4, charge -2, SMILES O=C([O-])CCC(=O)[O-]
- an adenine in DNA (MNXM726874; metacycM:DNA-Adenines), C10H11N5O9P2*2, charge -2, SMILES [*]OP(=O)([O-])OC[C@H]1O[C@@H](N2C=NC3=C(N)N=CN=C32)C[C@@H]1OP(=O)([O-])O[*]
- 2-oxoglutarate (MNXM1368744; chebi:16810), C5H4O5, charge -2, SMILES O=C([O-])CCC(=O)C(=O)[O-]
- O2 (MNXM735438; chebi:15379), O2, charge 0, SMILES O=O
- 1,N6-ethenoadenine in DNA (MNXM743734; metacycM:1iNisup6sup-ethenoadenine-in-DNA), C12H11N5O9P2*2, charge -2, SMILES [*]OP(=O)([O-])OC[C@H]1O[C@@H](N2C=NC3=C2N=CN2C=CN=C32)C[C@@H]1OP(=O)([O-])O[*]
- H2O (WATER; mnx:WATER), H2O, charge 0, SMILES [H]O[H]

The same reaction in each source database:
- MetaCyc RXN0-7275: 1,N6-ethenoadenine in DNA + 2-oxoglutarate + dioxygen + H2O => an adenine in DNA + glyoxal + succinate + CO2
